(2E,6E,10E,14E)-geranylfarnesol + H2O = 14betaH-scalarane-17alpha-19-diol
Rhea reaction RHEA:66460

Left side:
- (2E,6E,10E,14E)-geranylfarnesol: CHEBI:167138; formula C25H42O, charge 0; SMILES CC(C)=CCC/C(C)=C/CC/C(C)=C/CC/C(C)=C/CC/C(C)=C/CO
- H2O [water]: CHEBI:15377; formula H2O, charge 0; SMILES O
Right side:
- 14betaH-scalarane-17alpha-19-diol [14βH-scalarane-17α-19-diol]: CHEBI:167130; formula C25H44O2, charge 0; SMILES CC1(C)CCC[C@@]2(C)C1CC[C@]1(C)C2CC[C@]2(C)[C@@H](CO)[C@](C)(O)CC[C@@H]21
Reaction SMILES (left to right): CC(C)=CCC/C(C)=C/CC/C(C)=C/CC/C(C)=C/CC/C(C)=C/CO.[H]O[H]>>[H][C@]12CC[C@@](C)(O)[C@H](CO)[C@@]1(C)CCC1[C@@]3(C)CCCC(C)(C)C3CC[C@]12C
Status: approved, chemically balanced.
Cross-references: MetaCyc RXN-15759

Literature: PMID:24200803
